Caption: Overview of the metabolic pathway dysregulations in PD. The alterations of some metabolites may be different (upregulation or downregulation) in different sample matrices of drug-naïve patients, L-dopa treated patients or different PD models, thus the changes of these metabolites are not shown
Paper: Recent advances and perspectives of metabolomics-based investigations in Parkinson’s disease. Yaping Shao, et al. Mol Neurodegener. 2019;14:3. PMC6330496, F2
Pathway figure: Metabolic pathway dysregulations in PD
